Curated chemical-gene interactions, Comparative Toxicogenomics Database
Organism: Rattus norvegicus

The compound results in increased expression of mRNA:
- Sod1, Sod2 (PMID 22674924)

The compound results in decreased expression of mRNA:
- Gsr (PMID 22674924)

Interactions in context:
- the compound inhibits the reaction [Atrazine affects the expression of BAX] (PMID 21726175)
- the compound inhibits the reaction [Atrazine affects the expression of BCL2] (PMID 21726175)
- the compound inhibits the reaction [Atrazine affects the expression of CASP3] (PMID 21726175)
- the compound inhibits the reaction [Atrazine results in increased activity of CASP3 protein] (PMID 21726175)
- the compound inhibits the reaction [Atrazine affects the expression of CASP9] (PMID 21726175)
- the compound inhibits the reaction [Atrazine results in decreased activity of CAT protein] (PMID 21726175)
- the compound inhibits the reaction [Cadmium Chloride results in decreased activity of CAT protein] (PMID 22356231)
- the compound inhibits the reaction [Indomethacin results in decreased activity of CAT protein] (PMID 16397915)
- the compound inhibits the reaction [Nanotubes, Carbon analog results in decreased activity of CAT protein] (PMID 32856799)
- the compound inhibits the reaction [Atrazine affects the expression of CYP11A1 mRNA] (PMID 22674924)
- the compound inhibits the reaction [Atrazine affects the expression of FOS] (PMID 21726175)
- the compound inhibits the reaction [Cadmium Chloride results in decreased expression of FSHB protein] (PMID 22356231)
- the compound inhibits the reaction [Cadmium Chloride results in increased activity of GPT protein] (PMID 22356231)
- the compound inhibits the reaction [Nanotubes, Carbon analog results in increased activity of GPT protein] (PMID 32856799)
- the compound inhibits the reaction [Atrazine affects the expression of JUN] (PMID 21726175)
- the compound inhibits the reaction [Cadmium Chloride results in decreased expression of LHB protein] (PMID 22356231)
- the compound inhibits the reaction [Nanotubes, Carbon analog results in increased activity of MPO protein] (PMID 32856799)
- the compound inhibits the reaction [Atrazine affects the expression of PTGS2] (PMID 21726175)
- the compound inhibits the reaction [Atrazine affects the expression of STAR mRNA] (PMID 22674924)
- the compound inhibits the reaction [Nanotubes, Carbon analog results in increased expression of TNF protein] (PMID 32856799)
- the compound inhibits the reaction [Atrazine affects the expression of TP53] (PMID 21726175)

Effects on cell and tissue processes:
- the compound inhibits the reaction [Cadmium Chloride results in increased alkaline phosphatase activity], in Testis (PMID 22356231)
- the compound inhibits the reaction [Nanotubes, Carbon analog results in increased alkaline phosphatase activity], in Serum (PMID 32856799)
- the compound inhibits the reaction [[Nanotubes, Carbon analog affects creatine metabolic process] which results in increased abundance of Creatine], in Serum (PMID 32856799)
- the compound inhibits the reaction [[Nanotubes, Carbon analog affects glutathione metabolic process] which results in decreased abundance of Glutathione], in Liver (PMID 32856799)
- the compound inhibits the reaction [[Nanotubes, Carbon analog affects glutathione metabolic process] which results in decreased abundance of Glutathione], in Kidney (PMID 32856799)
- the compound inhibits the reaction [Cadmium Chloride results in decreased glutathione peroxidase activity], in Spermatozoa (PMID 22356231)
- the compound inhibits the reaction [Cadmium Chloride results in decreased glutathione peroxidase activity], in Testis (PMID 22356231)
- the compound inhibits the reaction [Nanotubes, Carbon analog results in decreased glutathione peroxidase activity], in Kidney (PMID 32856799)
- the compound inhibits the reaction [Cadmium Chloride results in increased glutathione transferase activity], in Testis (PMID 22356231)
- the compound inhibits the reaction [Cadmium Chloride results in increased glutathione transferase activity], in Spermatozoa (PMID 22356231)
- the compound inhibits the reaction [Nanotubes, Carbon analog results in decreased glutathione transferase activity], in Liver (PMID 32856799)
- the compound inhibits the reaction [Nanotubes, Carbon analog results in decreased glutathione transferase activity], in Kidney (PMID 32856799)
- the compound inhibits the reaction [Cadmium Chloride results in increased hydrogen peroxide biosynthetic process], in Testis (PMID 22356231)
- the compound inhibits the reaction [Cadmium Chloride results in increased hydrogen peroxide biosynthetic process], in Spermatozoa (PMID 22356231)
- the compound inhibits the reaction [Nanotubes, Carbon analog results in increased lactate dehydrogenase activity], in Serum (PMID 32856799)
- the compound inhibits the reaction [Cadmium Chloride results in increased L-aspartate:2-oxoglutarate aminotransferase activity], in Testis (PMID 22356231)
- the compound inhibits the reaction [Nanotubes, Carbon analog results in increased L-aspartate:2-oxoglutarate aminotransferase activity], in Serum (PMID 32856799)
- the compound inhibits the reaction [Cadmium Chloride results in increased lipid catabolic process], in Spermatozoa (PMID 22356231)
- the compound inhibits the reaction [Cadmium Chloride results in increased lipid catabolic process], in Testis (PMID 22356231)
- the compound inhibits the reaction [[Nanotubes, Carbon analog affects lipid catabolic process] which results in increased abundance of Malondialdehyde], in Liver (PMID 32856799)
- the compound inhibits the reaction [[Nanotubes, Carbon analog affects lipid catabolic process] which results in increased abundance of Malondialdehyde], in Kidney (PMID 32856799)
- the compound inhibits the reaction [[Nanotubes, Carbon analog affects nitric oxide metabolic process] which results in increased abundance of Nitric Oxide], in Liver (PMID 32856799)
- the compound inhibits the reaction [[Nanotubes, Carbon analog affects nitric oxide metabolic process] which results in increased abundance of Nitric Oxide], in Kidney (PMID 32856799)
- the compound inhibits the reaction [[Nanotubes, Carbon analog affects reactive nitrogen species metabolic process] which results in increased abundance of Reactive Nitrogen Species], in Liver (PMID 32856799)
- the compound inhibits the reaction [[Nanotubes, Carbon analog affects reactive nitrogen species metabolic process] which results in increased abundance of Reactive Nitrogen Species], in Kidney (PMID 32856799)
- the compound inhibits the reaction [Cadmium Chloride results in decreased superoxide dismutase activity], in Spermatozoa (PMID 22356231)
- the compound inhibits the reaction [Cadmium Chloride results in decreased superoxide dismutase activity], in Testis (PMID 22356231)
- the compound inhibits the reaction [Nanotubes, Carbon analog results in decreased superoxide dismutase activity], in Liver (PMID 32856799)
- the compound inhibits the reaction [Nanotubes, Carbon analog results in decreased superoxide dismutase activity], in Kidney (PMID 32856799)
- the compound inhibits the reaction [Cadmium Chloride results in decreased testosterone biosynthetic process], in Plasma (PMID 22356231)
- the compound inhibits the reaction [[Nanotubes, Carbon analog affects urea metabolic process] which results in increased abundance of Urea], in Serum (PMID 32856799)

Compound: kolaviron (MeSH C045492)
